3-(2,4-dichloro-5-methoxyphenyl)-2-sulfanyl-4(3H)-quinazolinone
Rattus norvegicus, Comparative Toxicogenomics Database, MeSH C549041

3-(2,4-dichloro-5-methoxyphenyl)-2-sulfanyl-4(3H)-quinazolinone results in decreased activity of protein:
- Dnm1l (PMID 34365571)

Interactions in context:
- 3-(2,4-dichloro-5-methoxyphenyl)-2-sulfanyl-4(3H)-quinazolinone inhibits the reaction [Rotenone results in increased cleavage of CASP1 protein] (PMID 32088201)
- 3-(2,4-dichloro-5-methoxyphenyl)-2-sulfanyl-4(3H)-quinazolinone inhibits the reaction [triptolide results in increased cleavage of CASP3 protein] (PMID 31557070)
- 3-(2,4-dichloro-5-methoxyphenyl)-2-sulfanyl-4(3H)-quinazolinone inhibits the reaction [[PDGFB protein co-treated with PDGFB protein] results in increased expression of CCND1 protein] (PMID 31009640)
- [mabuterol co-treated with 3-(2,4-dichloro-5-methoxyphenyl)-2-sulfanyl-4(3H)-quinazolinone] inhibits the reaction [[PDGFB protein co-treated with PDGFB protein] results in increased expression of CCND1 protein] (PMID 31009640)
- 3-(2,4-dichloro-5-methoxyphenyl)-2-sulfanyl-4(3H)-quinazolinone inhibits the reaction [triptolide affects the localization of CYCS protein] (PMID 31557070)
- 3-(2,4-dichloro-5-methoxyphenyl)-2-sulfanyl-4(3H)-quinazolinone inhibits the reaction [[PDGFB protein co-treated with PDGFB protein] results in increased expression of DNM1L mRNA] (PMID 31009640)
- 3-(2,4-dichloro-5-methoxyphenyl)-2-sulfanyl-4(3H)-quinazolinone inhibits the reaction [[PDGFB protein co-treated with PDGFB protein] results in increased expression of DNM1L protein] (PMID 31009640)
- 3-(2,4-dichloro-5-methoxyphenyl)-2-sulfanyl-4(3H)-quinazolinone inhibits the reaction [Rotenone affects the localization of DNM1L protein] (PMID 32088201)
- [mabuterol co-treated with 3-(2,4-dichloro-5-methoxyphenyl)-2-sulfanyl-4(3H)-quinazolinone] inhibits the reaction [[PDGFB protein co-treated with PDGFB protein] results in increased expression of DNM1L mRNA] (PMID 31009640)
- [mabuterol co-treated with 3-(2,4-dichloro-5-methoxyphenyl)-2-sulfanyl-4(3H)-quinazolinone] inhibits the reaction [[PDGFB protein co-treated with PDGFB protein] results in increased expression of DNM1L protein] (PMID 31009640)
- 3-(2,4-dichloro-5-methoxyphenyl)-2-sulfanyl-4(3H)-quinazolinone inhibits the reaction [triptolide results in increased expression of DRP1 protein] (PMID 31557070)
- 3-(2,4-dichloro-5-methoxyphenyl)-2-sulfanyl-4(3H)-quinazolinone inhibits the reaction [Rotenone results in increased expression of IL1B protein] (PMID 32088201)
- 3-(2,4-dichloro-5-methoxyphenyl)-2-sulfanyl-4(3H)-quinazolinone inhibits the reaction [[PDGFB protein co-treated with PDGFB protein] results in decreased expression of MFN2 mRNA] (PMID 31009640)
- 3-(2,4-dichloro-5-methoxyphenyl)-2-sulfanyl-4(3H)-quinazolinone inhibits the reaction [[PDGFB protein co-treated with PDGFB protein] results in decreased expression of MFN2 protein] (PMID 31009640)
- [mabuterol co-treated with 3-(2,4-dichloro-5-methoxyphenyl)-2-sulfanyl-4(3H)-quinazolinone] inhibits the reaction [[PDGFB protein co-treated with PDGFB protein] results in decreased expression of MFN2 mRNA] (PMID 31009640)
- [mabuterol co-treated with 3-(2,4-dichloro-5-methoxyphenyl)-2-sulfanyl-4(3H)-quinazolinone] inhibits the reaction [[PDGFB protein co-treated with PDGFB protein] results in decreased expression of MFN2 protein] (PMID 31009640)
- 3-(2,4-dichloro-5-methoxyphenyl)-2-sulfanyl-4(3H)-quinazolinone inhibits the reaction [Rotenone results in increased expression of NLRP3 protein] (PMID 32088201)
- 3-(2,4-dichloro-5-methoxyphenyl)-2-sulfanyl-4(3H)-quinazolinone inhibits the reaction [Rotenone results in increased expression of NOS2 protein] (PMID 32088201)
- 3-(2,4-dichloro-5-methoxyphenyl)-2-sulfanyl-4(3H)-quinazolinone inhibits the reaction [[PDGFB protein co-treated with PDGFB protein] results in increased expression of PCNA protein] (PMID 31009640)
- [mabuterol co-treated with 3-(2,4-dichloro-5-methoxyphenyl)-2-sulfanyl-4(3H)-quinazolinone] inhibits the reaction [[PDGFB protein co-treated with PDGFB protein] results in increased expression of PCNA protein] (PMID 31009640)
- 3-(2,4-dichloro-5-methoxyphenyl)-2-sulfanyl-4(3H)-quinazolinone inhibits the reaction [Rotenone affects the localization of RELA protein] (PMID 32088201)

Effects on cell and tissue processes:
- 3-(2,4-dichloro-5-methoxyphenyl)-2-sulfanyl-4(3H)-quinazolinone inhibits the reaction [triptolide results in increased apoptotic process], in Liver (PMID 31557070)
- 3-(2,4-dichloro-5-methoxyphenyl)-2-sulfanyl-4(3H)-quinazolinone inhibits the reaction [Rotenone results in increased astrocyte activation], in Olfactory Bulb, Astrocytes (PMID 32088201)
- [3-(2,4-dichloro-5-methoxyphenyl)-2-sulfanyl-4(3H)-quinazolinone co-treated with ponasterone A] inhibits the reaction [PINK1 protein mutant form results in decreased ATP biosynthetic process], in Dopaminergic Neurons, Cell Line (PMID 20164189)
- 3-(2,4-dichloro-5-methoxyphenyl)-2-sulfanyl-4(3H)-quinazolinone inhibits the reaction [[PDGFB protein co-treated with PDGFB protein] affects calcium ion homeostasis], in Trachea, Myocytes, Smooth Muscle, Cells, Cultured, Intracellular Space (PMID 31009640)
- [mabuterol co-treated with 3-(2,4-dichloro-5-methoxyphenyl)-2-sulfanyl-4(3H)-quinazolinone] inhibits the reaction [[PDGFB protein co-treated with PDGFB protein] affects calcium ion homeostasis], in Trachea, Myocytes, Smooth Muscle, Cells, Cultured, Intracellular Space (PMID 31009640)
- 3-(2,4-dichloro-5-methoxyphenyl)-2-sulfanyl-4(3H)-quinazolinone inhibits the reaction [[PDGFB protein co-treated with PDGFB protein] results in increased cellular metabolic process], in Trachea, Myocytes, Smooth Muscle, Cells, Cultured (PMID 31009640)
- [mabuterol co-treated with 3-(2,4-dichloro-5-methoxyphenyl)-2-sulfanyl-4(3H)-quinazolinone] inhibits the reaction [[PDGFB protein co-treated with PDGFB protein] results in increased cellular metabolic process], in Trachea, Myocytes, Smooth Muscle, Cells, Cultured (PMID 31009640)
- 3-(2,4-dichloro-5-methoxyphenyl)-2-sulfanyl-4(3H)-quinazolinone inhibits the reaction [[[PDGFB protein co-treated with PDGFB protein] results in increased negative regulation of mitotic cell cycle] which results in increased G2/M transition of mitotic cell cycle], in Trachea, Myocytes, Smooth Muscle, Cells, Cultured (PMID 31009640)
- [mabuterol co-treated with 3-(2,4-dichloro-5-methoxyphenyl)-2-sulfanyl-4(3H)-quinazolinone] inhibits the reaction [[[PDGFB protein co-treated with PDGFB protein] results in increased negative regulation of mitotic cell cycle] which results in increased G2/M transition of mitotic cell cycle], in Trachea, Myocytes, Smooth Muscle, Cells, Cultured (PMID 31009640)
- 3-(2,4-dichloro-5-methoxyphenyl)-2-sulfanyl-4(3H)-quinazolinone inhibits the reaction [Rotenone results in increased inflammatory response], in Olfactory Bulb (PMID 32088201)
- 3-(2,4-dichloro-5-methoxyphenyl)-2-sulfanyl-4(3H)-quinazolinone inhibits the reaction [Rotenone affects locomotion involved in locomotory behavior] (PMID 32088201)
- 3-(2,4-dichloro-5-methoxyphenyl)-2-sulfanyl-4(3H)-quinazolinone inhibits the reaction [Rotenone results in increased microglial cell activation], in Olfactory Bulb, Microglia (PMID 32088201)
- 3-(2,4-dichloro-5-methoxyphenyl)-2-sulfanyl-4(3H)-quinazolinone inhibits the reaction [Rotenone results in decreased mitochondrion organization], in Olfactory Bulb, Mitochondria (PMID 32088201)
- 3-(2,4-dichloro-5-methoxyphenyl)-2-sulfanyl-4(3H)-quinazolinone inhibits the reaction [[[PDGFB protein co-treated with PDGFB protein] results in increased negative regulation of mitotic cell cycle] which results in increased mitotic S phase], in Trachea, Myocytes, Smooth Muscle, Cells, Cultured (PMID 31009640)
- [mabuterol co-treated with 3-(2,4-dichloro-5-methoxyphenyl)-2-sulfanyl-4(3H)-quinazolinone] inhibits the reaction [[[PDGFB protein co-treated with PDGFB protein] results in increased negative regulation of mitotic cell cycle] which results in increased mitotic S phase], in Trachea, Myocytes, Smooth Muscle, Cells, Cultured (PMID 31009640)
- 3-(2,4-dichloro-5-methoxyphenyl)-2-sulfanyl-4(3H)-quinazolinone inhibits the reaction [[ponasterone A results in increased expression of PINK1 protein mutant form] which results in increased negative regulation of mitochondrial membrane potential], in Dopaminergic Neurons, Cell Line (PMID 20164189)
- 3-(2,4-dichloro-5-methoxyphenyl)-2-sulfanyl-4(3H)-quinazolinone inhibits the reaction [Rotenone affects neuromuscular process controlling balance] (PMID 32088201)
- 3-(2,4-dichloro-5-methoxyphenyl)-2-sulfanyl-4(3H)-quinazolinone inhibits the reaction [Glucose inhibits the reaction [Sevoflurane inhibits the reaction [Oxygen deficiency results in increased positive regulation of apoptotic DNA fragmentation]]], in Myocytes, Cardiac, Cells, Cultured (PMID 27684054)
- 3-(2,4-dichloro-5-methoxyphenyl)-2-sulfanyl-4(3H)-quinazolinone inhibits the reaction [Glucose inhibits the reaction [Sevoflurane inhibits the reaction [Oxygen deficiency results in increased positive regulation of mitochondrial fission]]], in Myocytes, Cardiac, Cells, Cultured (PMID 27684054)
- 3-(2,4-dichloro-5-methoxyphenyl)-2-sulfanyl-4(3H)-quinazolinone inhibits the reaction [Glucose inhibits the reaction [Sevoflurane inhibits the reaction [Oxygen deficiency results in increased positive regulation of mitochondrial membrane permeability]]], in Myocytes, Cardiac, Cells, Cultured (PMID 27684054)
- 3-(2,4-dichloro-5-methoxyphenyl)-2-sulfanyl-4(3H)-quinazolinone inhibits the reaction [Glucose inhibits the reaction [Sevoflurane inhibits the reaction [Oxygen deficiency results in decreased positive regulation of mitochondrial membrane potential]]], in Myocytes, Cardiac, Cells, Cultured (PMID 27684054)
- 3-(2,4-dichloro-5-methoxyphenyl)-2-sulfanyl-4(3H)-quinazolinone inhibits the reaction [Glucose inhibits the reaction [Sevoflurane inhibits the reaction [Oxygen deficiency results in increased positive regulation of necrotic cell death]]], in Myocytes, Cardiac, Cells, Cultured (PMID 27684054)
- 3-(2,4-dichloro-5-methoxyphenyl)-2-sulfanyl-4(3H)-quinazolinone inhibits the reaction [[Rotenone affects protein import into nucleus] which results in increased transport of RELA protein], in Olfactory Bulb, Cell Nucleus (PMID 32088201)
- 3-(2,4-dichloro-5-methoxyphenyl)-2-sulfanyl-4(3H)-quinazolinone inhibits the reaction [[Rotenone affects protein targeting to mitochondrion] which results in increased transport of DNM1L protein], in Olfactory Bulb, Mitochondria (PMID 32088201)
- 3-(2,4-dichloro-5-methoxyphenyl)-2-sulfanyl-4(3H)-quinazolinone inhibits the reaction [[PDGFB protein co-treated with PDGFB protein] results in increased reactive oxygen species biosynthetic process], in Trachea, Myocytes, Smooth Muscle, Cells, Cultured (PMID 31009640)
- [mabuterol co-treated with 3-(2,4-dichloro-5-methoxyphenyl)-2-sulfanyl-4(3H)-quinazolinone] inhibits the reaction [[PDGFB protein co-treated with PDGFB protein] results in increased reactive oxygen species biosynthetic process], in Trachea, Myocytes, Smooth Muscle, Cells, Cultured (PMID 31009640)
- 3-(2,4-dichloro-5-methoxyphenyl)-2-sulfanyl-4(3H)-quinazolinone inhibits the reaction [[PDGFB protein co-treated with PDGFB protein] affects regulation of mitochondrial membrane potential], in Trachea, Myocytes, Smooth Muscle, Cells, Cultured, Mitochondria (PMID 31009640)
- [mabuterol co-treated with 3-(2,4-dichloro-5-methoxyphenyl)-2-sulfanyl-4(3H)-quinazolinone] inhibits the reaction [[PDGFB protein co-treated with PDGFB protein] affects regulation of mitochondrial membrane potential], in Trachea, Myocytes, Smooth Muscle, Cells, Cultured, Mitochondria (PMID 31009640)
- 3-(2,4-dichloro-5-methoxyphenyl)-2-sulfanyl-4(3H)-quinazolinone inhibits the reaction [Glucose results in decreased response to anesthetic], in Myocytes, Cardiac, Cells, Cultured (PMID 27684054)
- 3-(2,4-dichloro-5-methoxyphenyl)-2-sulfanyl-4(3H)-quinazolinone inhibits the reaction [[Glucose results in decreased response to anesthetic] which results in decreased susceptibility to Sevoflurane], in Myocytes, Cardiac, Cells, Cultured (PMID 27684054)
